Organism: Lactobacillus leichmannii

Sub-pathway: (S)-dihydroorotate from bicarbonate
Step 2 of 3: Aspartate carbamoyltransferase catalytic subunit, gene pyrB, UniProt Q60252, EC 2.1.3.2
  carbamoyl phosphate + L-aspartate = N-carbamoyl-L-aspartate + phosphate + H(+) [RHEA:20013]
  Evidence for the pathway: by sequence model
Step 3 of 3: Dihydroorotase, gene pyrC, UniProt P48795, EC 3.5.2.3
  (S)-dihydroorotate + H2O = N-carbamoyl-L-aspartate + H(+) [RHEA:24296]
  Cofactors: Zn(2+)
  Function: Catalyzes the reversible cyclization of carbamoyl aspartate to dihydroorotate.
  Evidence for the pathway: by sequence model

Pathway: UMP biosynthesis via de novo pathway (pyrimidine metabolism) in Lactobacillus leichmannii.
